Reaction: diphosphate + alpha-D-ribose-1-[N-(phosphonomethyl)glycine] 5-phosphate + H(+) = alpha-D-ribose-1-[N-(phosphonomethyl)glycine] 5-triphosphate + H2O
Mass and charge balanced.
Compounds:
- diphosphate (MNXM11; chebi:33019), HO7P2, charge -3, SMILES [H]OP(=O)([O-])OP(=O)([O-])[O-]
- alpha-D-ribose-1-[N-(phosphonomethyl)glycine] 5-phosphate (MNXM164515; metacycM:CPD-19239), C8H13NO12P2, charge -4, SMILES O=C([O-])CNCP(=O)([O-])O[C@H]1O[C@H](COP(=O)([O-])[O-])[C@@H](O)[C@H]1O
- H(+) (MNXM1; mnx:PROTON), H, charge 1, SMILES [H+]
- alpha-D-ribose-1-[N-(phosphonomethyl)glycine] 5-triphosphate (MNXM164516; metacycM:CPD-19238), C8H13NO18P4, charge -6, SMILES O=C([O-])CNCP(=O)([O-])O[C@H]1O[C@H](COP(=O)([O-])OP(=O)([O-])OP(=O)([O-])[O-])[C@@H](O)[C@H]1O
- H2O (WATER; mnx:WATER), H2O, charge 0, SMILES [H]O[H]

The same reaction in each source database:
- MetaCyc: alpha-D-ribose-1-[N-(phosphonomethyl)glycine] 5-triphosphate + H2O => alpha-D-ribose-1-[N-(phosphonomethyl)glycine] 5-phosphate + diphosphate + H+
- ModelSEED: H2O + alpha-D-ribose-1-[N-(phosphonomethyl)glycine] 5-triphosphate = PPi + 2 H+ + alpha-D-ribose-1-[N-(phosphonomethyl)glycine] 5-phosphate

Names: alpha-D-ribose 1-methylphosphonate 5-triphosphate diphosphatase
EC numbers: 3.6.1.63 (alpha-D-ribose 1-methylphosphonate 5-triphosphate diphosphatase)
Source identifiers: MetaCyc RXN-17958, ModelSEED rxn42943
MetaNetX MNXR121298
